Organism: Homo sapiens
EC: 2.7.11.1
General function: Involved in protein kinase activity
Specific function: ATP + a protein = ADP + a phosphoprotein
Domains: Pkinase (PF00069)

## Associated metabolites
Magnesium

## Gene Ontology
Function: adenyl nucleotide binding; protein kinase activity; protein serine/threonine kinase activity; atp binding; adenyl ribonucleotide binding; purine nucleoside binding; nucleoside binding; kinase activity; transferase activity, transferring phosphorus-containing groups; transferase activity; binding; catalytic activity
Process: phosphorus metabolic process; phosphate metabolic process; phosphorylation; protein amino acid phosphorylation; cellular metabolic process; metabolic process

## References
PMID 15489334, PMID 18669648, PMID 19690332, PMID 19413330, PMID 15164053, PMID 11214970, PMID 11571656, PMID 11280764

Protein: Serine/threonine-protein kinase WNK2 (gene WNK2, UniProt Q9Y3S1, HMDBP01500, locus 9q22.3); also called Antigen NY-CO-43, Protein kinase lysine-deficient 2, Protein kinase with no lysine 2, Serologically defined colon cancer antigen 43